MNXR199903: reaction in the MetaNetX namespace

Reaction: FADH2 (MNXM1105762) + sibiromycin aglycon (MNXM1559807) + 2 H(+) (MNXM1) = FAD (MNXM1364149) + (5E,7S,8R)-8,11,13-trihydroxy-12-methyl-5-propylidene-3,9-diazatricyclo[8.4.0.03,7]tetradeca-1(14),10,12-trien-2-one (MNXM1559815)
Mass and charge balanced.
Compounds:
- FADH2 (MNXM1105762; chebi:58307), C27H33N9O15P2, charge -2, SMILES CC1=CC2=C(C=C1C)N(C[C@H](O)[C@H](O)[C@H](O)COP(=O)([O-])OP(=O)([O-])OC[C@H]1O[C@@H](N3C=NC4=C3N=CN=C4N)[C@H](O)[C@@H]1O)C1=C(N2)C(=O)NC(=O)N1
- sibiromycin aglycon (MNXM1559807; metacycM:CPD-25719), C16H18N2O4, charge 0, SMILES C/C=C/C1=CN2C(=O)C3=C(N[C@H](O)[C@@H]2C1)C(O)=C(C)C(O)=C3
- H(+) (MNXM1; mnx:PROTON), H, charge 1, SMILES [H+]
- FAD (MNXM1364149; chebi:57692), C27H33N9O15P2, charge 0, SMILES CC1=CC2=C(C=C1C)N(C[C@H](O)[C@H](O)[C@H](O)COP(=O)(O)OP(=O)(O)OC[C@H]1O[C@@H](N3C=NC4=C3N=CN=C4N)[C@H](O)[C@@H]1O)C1=NC(=O)NC(=O)C1=N2
- (5E,7S,8R)-8,11,13-trihydroxy-12-methyl-5-propylidene-3,9-diazatricyclo[8.4.0.03,7]tetradeca-1(14),10,12-trien-2-one (MNXM1559815; metacycM:CPD-25731), C16H20N2O4, charge 0, SMILES CC/C=C1\C[C@H]2[C@@H](O)NC3=C(C=C(O)C(C)=C3O)C(=O)N2C1

The same reaction in each source database:
- MetaCyc RXN-23232: (5E,7S,8R)-8,11,13-trihydroxy-12-methyl-5-propylidene-3,9-diazatricyclo[8.4.0.03,7]tetradeca-1(14),10,12-trien-2-one + FAD + H+ => sibiromycin aglycon + FADH2
